MNXR172812: prostaglandin-D synthase

Reaction: L-PGDS (MNXM1100157) + (Amyloid-beta protein 42)n (MNXM1100175) = Enzyme-ligand complex (MNXM162296)
Not balanced or not checked.
EC numbers: 5.3.99.2 (prostaglandin-D synthase)

The same reaction in each source database:
- SABIO-RK 15027: L-PGDS + (Amyloid-beta protein 42)n = Enzyme-ligand complex
